Biotin biosynthesis in Mycolicibacterium smegmatis (strain ATCC 700084 / mc(2)155) (Mycobacterium smegmatis)

Class: Cofactor biosynthesis

Member: 8-amino-7-oxononanoate synthase, gene bioF (MSMEG_3189), UniProt A0QX65, EC 2.3.1.47
  6-carboxyhexanoyl-[ACP] + L-alanine + H(+) = (8S)-8-amino-7-oxononanoate + holo-[ACP] + CO2 [RHEA:42288]
  Cofactors: pyridoxal 5'-phosphate
  Function: Catalyzes the decarboxylative condensation of pimeloyl-[acyl-carrier protein] and L-alanine to produce 8-amino-7-oxononanoate (AON), [acyl-carrier protein], and carbon dioxide.

Sub-pathway: biotin from 7,8-diaminononanoate
Step 1 of 2: ATP-dependent dethiobiotin synthetase BioD, gene bioD (MSMEG_3190), UniProt A0QX66, EC 6.3.3.3
  (7R,8S)-7,8-diammoniononanoate + CO2 + ATP = (4R,5S)-dethiobiotin + ADP + phosphate + 3 H(+) [RHEA:15805]
  Cofactors: Mg(2+)
  Location: Cytoplasm
  Evidence for the pathway: by sequence model
Step 2 of 2: Biotin synthase, gene bioB (MSMEG_3194), UniProt A0QX70, EC 2.8.1.6
  (4R,5S)-dethiobiotin + (sulfur carrier)-SH + 2 reduced [2Fe-2S]-[ferredoxin] + 2 S-adenosyl-L-methionine = (sulfur carrier)-H + biotin + 2 5'-deoxyadenosine + 2 L-methionine + 2 oxidized [2Fe-2S]-[ferredoxin] [RHEA:22060]
  Cofactors: [4Fe-4S] cluster, [2Fe-2S] cluster
  Regulation: Requires the biotin synthase auxiliary protein BsaP for activity.
  Evidence for the pathway: by sequence model
